(3S)-hydroxytetradecanedioyl-CoA + NAD(+) = 3-oxotetradecanedioyl-CoA + NADH + H(+)
Rhea reaction RHEA:40211

Left side:
- (3S)-hydroxytetradecanedioyl-CoA [(3S)-hydroxytetradecanedioyl-CoA(5−)]: CHEBI:77038; formula C35H55N7O20P3S, charge -5; SMILES CC(C)(COP(=O)([O-])OP(=O)([O-])OC[C@H]1O[C@@H](n2cnc3c(N)ncnc32)[C@H](O)[C@@H]1OP(=O)([O-])[O-])[C@@H](O)C(=O)NCCC(=O)NCCSC(=O)C[C@@H](O)CCCCCCCCCCC(=O)[O-]
- NAD(+) [NAD(1−)]: CHEBI:57540; formula C21H26N7O14P2, charge -1; SMILES NC(=O)c1ccc[n+]([C@@H]2O[C@H](COP(=O)([O-])OP(=O)([O-])OC[C@H]3O[C@@H](n4cnc5c(N)ncnc54)[C@H](O)[C@@H]3O)[C@@H](O)[C@H]2O)c1
Right side:
- 3-oxotetradecanedioyl-CoA [3-oxotetradecanedioyl-CoA(5−)]: CHEBI:77041; formula C35H53N7O20P3S, charge -5; SMILES CC(C)(COP(=O)([O-])OP(=O)([O-])OC[C@H]1O[C@@H](n2cnc3c(N)ncnc32)[C@H](O)[C@@H]1OP(=O)([O-])[O-])[C@@H](O)C(=O)NCCC(=O)NCCSC(=O)CC(=O)CCCCCCCCCCC(=O)[O-]
- NADH [NADH(2−)]: CHEBI:57945; formula C21H27N7O14P2, charge -2; SMILES NC(=O)C1=CN([C@@H]2O[C@H](COP(=O)([O-])OP(=O)([O-])OC[C@H]3O[C@@H](n4cnc5c(N)ncnc54)[C@H](O)[C@@H]3O)[C@@H](O)[C@H]2O)C=CC1
- H(+) [hydron]: CHEBI:15378; formula H, charge 1; SMILES [H+]
Reaction SMILES (left to right): CC(C)(COP(=O)([O-])OP(=O)([O-])OC[C@H]1O[C@@H](N2C=NC3=C2N=CN=C3N)[C@H](O)[C@@H]1OP(=O)([O-])[O-])[C@@H](O)C(=O)NCCC(=O)NCCSC(=O)C[C@@H](O)CCCCCCCCCCC(=O)[O-].NC(=O)C1=CC=C[N+]([C@@H]2O[C@H](COP(=O)([O-])OP(=O)([O-])OC[C@H]3O[C@@H](N4C=NC5=C4N=CN=C5N)[C@H](O)[C@@H]3O)[C@@H](O)[C@H]2O)=C1>>CC(C)(COP(=O)([O-])OP(=O)([O-])OC[C@H]1O[C@@H](N2C=NC3=C2N=CN=C3N)[C@H](O)[C@@H]1OP(=O)([O-])[O-])[C@@H](O)C(=O)NCCC(=O)NCCSC(=O)CC(=O)CCCCCCCCCCC(=O)[O-].NC(=O)C1=CN([C@@H]2O[C@H](COP(=O)([O-])OP(=O)([O-])OC[C@H]3O[C@@H](N4C=NC5=C4N=CN=C5N)[C@H](O)[C@@H]3O)[C@@H](O)[C@H]2O)C=CC1.[H+]
Status: approved, chemically balanced.
Gene Ontology function: GO:0003857 (3S)-3-hydroxyacyl-CoA dehydrogenase (NAD+) activity
Specific form of: a (3S)-3-hydroxyacyl-CoA + NAD(+) = a 3-oxoacyl-CoA + NADH + H(+) (RHEA:22432)

Enzymes curated in Swiss-Prot (1 proteins, 1 organisms):
- Mus musculus (Mouse): Ehhadh, Peroxisomal bifunctional enzyme (Q9DBM2; physiological direction left-to-right; experimental; PMID:17442273)

Literature: PMID:17442273
